CTP biosynthesis via salvage pathway in Mycoplasmoides genitalium (strain ATCC 33530 / DSM 19775 / NCTC 10195 / G37) (Mycoplasma genitalium)

Class: Pyrimidine metabolism

Sub-pathway: CTP from cytidine
Step 1 of 3: Uridine kinase, gene udk (MG382), UniProt P47622, EC 2.7.1.48
  uridine + ATP = UMP + ADP + H(+) [RHEA:16825]
  cytidine + ATP = CMP + ADP + H(+) [RHEA:24674]
  Location: Cytoplasm
